cis-2-Methyl-5-isopropylhexa-2,5-dienoyl-CoA (Homo sapiens): relations recorded in Recon X
The pairs below are inferred automatically from reactions and complexes. Any citations are for those, not for the pair itself.

cis-2-Methyl-5-isopropylhexa-2,5-dienoyl-CoA is produced from 3-Hydroxy-2,6-dimethyl-5-methylene-heptanoyl-CoA.
cis-2-Methyl-5-isopropylhexa-2,5-dienoyl-CoA is used to produce 3-Hydroxy-2,6-dimethyl-5-methylene-heptanoyl-CoA.